Relations of Homo sapiens CELA2B in Comparative Toxicogenomics Database, through Pathway Commons
Pathway Commons computed the links between genes from records about chemicals. Many just mean that two genes share a chemical or a treatment in the cited papers.

CELA2B has its expression controlled by INS [PMID 28628672].
CELA2B is affected by 3-isobutyl-1-methyl-7H-xanthine [PMID 28628672]; aflatoxin B1 [PMID 27153756]; benzo[a]pyrene [PMID 30157460]; bisphenol A [PMID 28628672]; cadmium atom [PMID 24376830]; dexamethasone [PMID 28628672]; indometacin [PMID 28628672]; methylisothiazolinone [PMID 31629900]; tebuconazole [PMID 30458266]; triclosan [PMID 30510588].